Reaction: H2O + Arg-Pro-Pro <-> L-Proline + Arg-Pro (SABIO-RK)

Homo sapiens: Xaa-Pro aminopeptidase (EC 3.4.11.9), XPNPEP1 (Q9NQW7). Source: Structure of human cytosolic X-prolyl aminopeptidase: a double Mn(II)-dependent dimeric enzyme with a novel three-domain subunit (PMID 18515364).
  H2O + Arg-Pro-Pro => L-Proline + Arg-Pro; cofactor Mn2+; recombinant; pH 8, 37 °C; kcat 7.7 s^-1, concentration(Arg-Pro-Pro) 2e-05 to 0.0002 M, concentration(unknown compound) 0.01 mg/ml, Km(Arg-Pro-Pro) 0.000308 ± 8e-06 M